bictegravir
Mus musculus, Comparative Toxicogenomics Database, MeSH C000620396

Bictegravir results in increased expression of mRNA:
- Cyp26a1, Fgf8, Mixl1 (PMID 34515794)

Bictegravir results in decreased expression of mRNA:
- Aldh1a2 (PMID 34515794)

Effects on cell and tissue processes:
- bictegravir results in decreased axis elongation, in Pluripotent Stem Cells, Cell Line, Tumor (PMID 34515794)
- bictegravir results in decreased embryonic morphogenesis, in Pluripotent Stem Cells, Cell Line, Tumor (PMID 34515794)
